Organism: Chlorobium phaeobacteroides (strain BS1)

Member: Glutamyl-tRNA reductase, gene hemA (Cphamn1_0934), UniProt B3EPK1, EC 1.2.1.70
  (S)-4-amino-5-oxopentanoate + tRNA(Glu) + NADP(+) = L-glutamyl-tRNA(Glu) + NADPH + H(+) [RHEA:12344]
  Evidence for the pathway: by sequence model
Member: Porphobilinogen deaminase, gene hemC (Cphamn1_0933), UniProt B3EPK0, EC 2.5.1.61
  4 porphobilinogen + H2O = hydroxymethylbilane + 4 NH4(+) [RHEA:13185]
  Cofactors: dipyrromethane
  Function: Tetrapolymerization of the monopyrrole PBG into the hydroxymethylbilane pre-uroporphyrinogen in several discrete steps.
  Evidence for the pathway: by sequence model
Member: Glutamate-1-semialdehyde 2,1-aminomutase, gene hemL (Cphamn1_0202), UniProt B3EKJ7, EC 5.4.3.8
  (S)-4-amino-5-oxopentanoate = 5-aminolevulinate [RHEA:14265]
  Cofactors: pyridoxal 5'-phosphate
  Location: Cytoplasm
  Evidence for the pathway: by sequence model

Pathway: chlorophyll biosynthesis (porphyrin-containing compound metabolism) in Chlorobium phaeobacteroides (strain BS1).
